Mitotic Prometaphase (SBML model, repository ritikadawadi/FOXJ1_CMB) (part 1 of 2)

Organism: Homo sapiens
Annotated as: Reactome R-HSA-68877, GO:0000236

The dissolution of the nuclear membrane marks the beginning of the prometaphase. Kinetochores are created when proteins attach to the centromeres. Microtubules then attach at the kinetochores, and the chromosomes begin to move to the metaphase plate.

Compartments: cytosol GO:0005829; nucleoplasm GO:0005654; chromosome, centromeric region GO:0000775; spindle GO:0005819; chromosome GO:0005694

Species
- Mature centrosome enriched in gamma-TURC:p-T2055-NUMA1 homodimer [cytosol]: symbol species_380503; Reactome R-HSA-380503; UniProt Q5JTW2 CEP78; UniProt Q66GS9 CEP135; UniProt O43805 SSNA1; UniProt Q9P209 CEP72; UniProt P43034 PAFAH1B1; UniProt Q9Y5B8 NME7; UniProt Q96RT8 TUBGCP5. Derived from a Reactome Complex. Here is Reactomes nested structure for this complex: (Q5JTW2, Q66GS9, O43805, Q9P209, P43034, Q9Y5B8, Q96RT8, Q9BYV8, P31323, Q13409, Q13561, Q7Z7A1, P48730, Q99996, Q15691, Q6P582, O95684, P07437, Q5BJF6, O00444, A8K8P3, P51955, Q6NZ67, O75935, Q9Y2I6, Q7Z4H7, P53350, O75665, Q9BV73, Q8NHQ1, Q14203, Q96RT7, Q96SN8, Q9HC77, Q9UPN4, Q08AG7, Q99871, O94927, P30153, Q86SQ7, Q7Z460, 7xP23258, 6xQ96CW5, 6xQ9NRH3, 6xQ9BSJ2, Q9NVX0, P49674, Q96MT8, P63167, Q8TAP6, Q9BT25, P61163, Q9UGJ1, Q9UPV0, Q8TEP8, Q68CZ6, O94986, P06493, Q96CS2, Q14008, O43303, P41208, 2xQ8NHV4,
- NUDC [nucleoplasm]: symbol species_156716; UniProt Q9Y266 NUDC; Reactome R-HSA-156716; Reactome R-MMU-156716; Reactome R-RNO-156716; Reactome R-CFA-156716; Reactome R-BTA-156716; Reactome R-SSC-156716; Reactome R-DRE-156716. Derived from a Reactome EntityWithAccessionedSequence. This is a protein
- FIRRM:PPP1CC [cytosol]: symbol species_9853439; Reactome R-HSA-9853439; UniProt Q9NSG2 FIRRM; UniProt P36873 PPP1CC; Reactome R-MMU-9853439; Reactome R-RNO-9853439; Reactome R-CFA-9853439; Reactome R-BTA-9853439; Reactome R-SSC-9853439. Derived from a Reactome Complex. Here is Reactomes nested structure for this complex: (Q9NSG2, P36873). Reactome uses a nested structure for complexes, which cannot be fully represented in SBML Level 3 Version 1 core
- p-T210-PLK1 [cytosol]: symbol species_3000318; UniProt P53350 PLK1; Reactome R-HSA-3000318; Reactome R-MMU-3000318; Reactome R-RNO-3000318; Reactome R-CFA-3000318; Reactome R-BTA-3000318; Reactome R-SSC-3000318; Reactome R-DRE-3000318. Derived from a Reactome EntityWithAccessionedSequence. This is a protein
- p-T2055-NUMA1 homodimer [cytosol]: symbol species_380486; Reactome R-HSA-380486; UniProt Q14980 NUMA1; Reactome R-MMU-380486; Reactome R-RNO-380486; Reactome R-CFA-380486; Reactome R-BTA-380486; Reactome R-SSC-380486; Reactome R-DRE-380486. Derived from a Reactome Complex. Here is Reactomes nested structure for this complex: (2xQ14980). Reactome uses a nested structure for complexes, which cannot be fully represented in SBML Level 3 Version 1 core
- Sister Centromeres:Ac-Cohesin:PDS5:CDCA5:WAPAL [chromosome, centromeric region]: symbol species_1638799; Reactome R-HSA-1638799; UniProt Q9NTI5 PDS5B; UniProt Q96FF9 CDCA5; UniProt Q8N3U4 STAG2; UniProt Q7Z5K2 WAPL; UniProt O60216 RAD21; UniProt Q29RF7 PDS5A; UniProt Q9UQE7 SMC3. Derived from a Reactome Complex. Here is Reactomes nested structure for this complex: (Q9NTI5, Q96FF9, Q8N3U4, Q7Z5K2, O60216, Q29RF7, Q9UQE7, Q14683, Q8WVM7). Reactome uses a nested structure for complexes, which cannot be fully represented in SBML Level 3 Version 1 core
- EML4 homotrimer:Microtubule [cytosol]: symbol species_9648023; Reactome R-HSA-9648023; UniProt P68366 TUBA4A; UniProt Q9BVA1 TUBB2B; UniProt Q6PEY2 TUBA3E; UniProt Q9HC35 EML4; UniProt Q13885 TUBB2A; UniProt A6NHL2 TUBAL3; UniProt P68363 TUBA1B. Derived from a Reactome Complex. Here is Reactomes nested structure for this complex: (13xP68366, 13xQ9BVA1, 13xQ6PEY2, 3xQ9HC35, 13xQ13885, 13xA6NHL2, 13xP68363, 13xQ9H853, 13xQ13509, 13xQ9NY65, 13xA6NNZ2, 13xQ3ZCM7, 13xP0DPH7, 13x58189, 13xP04350, 13xP68371, 13xQ9BQE3, 13xQ9H4B7, 13xP0DPH8, 13x37565, 13xQ9BUF5, 13xQ71U36). Reactome uses a nested structure for complexes, which cannot be fully represented in SBML Level 3 Version 1 core
- p-S43-FIRRM:p-T210-PLK1 [cytosol]: symbol species_9851996; Reactome R-HSA-9851996; UniProt Q9NSG2 FIRRM; UniProt P53350 PLK1; Reactome R-MMU-9851996; Reactome R-RNO-9851996; Reactome R-CFA-9851996; Reactome R-BTA-9851996; Reactome R-SSC-9851996. Derived from a Reactome Complex. Here is Reactomes nested structure for this complex: (Q9NSG2, P53350). Reactome uses a nested structure for complexes, which cannot be fully represented in SBML Level 3 Version 1 core
- Mature centrosomes enriched in gamma-TURC complexes [cytosol]: symbol species_380440; Reactome R-HSA-380440; UniProt Q5JTW2 CEP78; UniProt Q66GS9 CEP135; UniProt O43805 SSNA1; UniProt Q9P209 CEP72; UniProt P43034 PAFAH1B1; UniProt Q9Y5B8 NME7; UniProt Q96RT8 TUBGCP5. Derived from a Reactome Complex. Here is Reactomes nested structure for this complex: (Q5JTW2, Q66GS9, O43805, Q9P209, P43034, Q9Y5B8, Q96RT8, Q9BYV8, P31323, Q13409, Q13561, Q7Z7A1, P48730, Q99996, Q15691, Q6P582, O95684, P07437, Q5BJF6, O00444, A8K8P3, P51955, Q6NZ67, O75935, Q9Y2I6, Q7Z4H7, P53350, O75665, Q9BV73, Q8NHQ1, Q14203, Q96RT7, Q96SN8, Q9HC77, Q9UPN4, Q08AG7, Q99871, O94927, P30153, Q86SQ7, Q7Z460, 7xP23258, 6xQ96CW5, 6xQ9NRH3, 6xQ9BSJ2, Q9NVX0, P49674, Q96MT8, P63167, Q8TAP6, Q9BT25, P61163, Q9UGJ1, Q9UPV0, Q8TEP8, Q68CZ6, O94986, P06493, Q96CS2, Q14008, O43303, P41208, 2xQ8NHV4,
- Condensin I [cytosol]: symbol species_1638143; Reactome R-HSA-1638143; UniProt O95347 SMC2; UniProt Q9BPX3 NCAPG; UniProt Q15021 NCAPD2; UniProt Q9NTJ3 SMC4; UniProt Q15003 NCAPH; Reactome R-MMU-1638143; Reactome R-RNO-1638143. Derived from a Reactome Complex. Here is Reactomes nested structure for this complex: (O95347, Q9BPX3, Q15021, Q9NTJ3, Q15003). Reactome uses a nested structure for complexes, which cannot be fully represented in SBML Level 3 Version 1 core
- CCNB1,CCNB2:p-T161-CDK1 [cytosol]: symbol species_2311324; Reactome R-HSA-2311324; UniProt P14635 CCNB1; UniProt O95067 CCNB2; UniProt P06493 CDK1; Reactome R-MMU-2311324; Reactome R-RNO-2311324; Reactome R-CFA-2311324; Reactome R-BTA-2311324. Derived from a Reactome DefinedSet. This is a list of alternative entities, any of which can perform the given function
- p-S274,S326-NUDC:EML4 homotrimer:Microtubule-bound kinetochore [spindle]: symbol species_9648124; Reactome R-HSA-9648124; UniProt Q71F23 CENPU; UniProt P49450 CENPA; UniProt A6NHL2 TUBAL3; UniProt Q9BZD4 NUF2; UniProt Q9H853 TUBA4B; UniProt Q9BPU9 B9D2; UniProt Q9HBM1 SPC25. Derived from a Reactome Complex. Here is Reactomes nested structure for this complex: (Q71F23, P49450, 195xA6NHL2, Q9BZD4, 195xQ9H853, Q9BPU9, Q9HBM1, Q8N0S6, 195xQ9NY65, 195xQ3ZCM7, Q15691, Q53HL2, Q13257, P36873, P53350, P55735, 3xQ9HC35, 195xQ13885, P49454, P42677, Q9H3R5, 195xP0DPH7, Q562F6, Q92674, P30153, Q7Z460, Q8N2Z9, 195xP0DPH8, P46060, Q96GD4, P52948, Q7L2Z9, O14980, Q9P258, 2xP63167, Q99661, O75122, Q9H900, Q96EE3, 2xO43237, Q14008, O43264, Q5FBB7, 2xQ14204, Q96BT3, 195xQ71U36, 195xQ6PEY2, 2xQ9Y6G9, Q9BW27, 195xP68363, P62714, O43684, Q8NFH4, Q9Y6D9, Q6P1K2, 195x58189, Q13362, 195x
- p-T2055-NUMA1 homodimer:Mature centrosome:nucleated microtubules [cytosol]: symbol species_380495; Reactome R-HSA-380495; UniProt Q5JTW2 CEP78; UniProt Q66GS9 CEP135; UniProt O43805 SSNA1; UniProt Q9P209 CEP72; UniProt P43034 PAFAH1B1; UniProt Q9Y5B8 NME7; UniProt A6NHL2 TUBAL3. Derived from a Reactome Complex. Here is Reactomes nested structure for this complex: (Q5JTW2, Q66GS9, O43805, Q9P209, P43034, Q9Y5B8, 13xA6NHL2, Q96RT8, 13xQ9H853, Q9BYV8, P31323, 13xQ9NY65, Q13409, Q13561, 13xQ3ZCM7, Q7Z7A1, P48730, Q99996, Q15691, Q6P582, O95684, P07437, Q5BJF6, O00444, A8K8P3, P51955, Q6NZ67, O75935, Q9Y2I6, Q7Z4H7, P53350, O75665, 13xQ13885, Q9BV73, Q8NHQ1, Q14203, 13xQ13509, Q96RT7, Q96SN8, Q9HC77, 13xP0DPH7, Q9UPN4, Q08AG7, Q99871, O94927, P30153, Q86SQ7, Q7Z460, 7xP23258, 6xQ96CW5, 13xQ9BQE3, 13xP0DPH8, 6xQ9NRH3, 6xQ9BSJ2, Q9NVX0, P49674, Q96MT8, P63167, Q8TAP6, Q9BT25
- ATP [cytosol]: symbol species_113592; Reactome R-ALL-113592. Derived from a Reactome SimpleEntity. This is a small compound
- Casein kinase II [cytosol]: symbol species_201711; Reactome R-HSA-201711; UniProt P67870 CSNK2B; UniProt P68400 CSNK2A1; UniProt P19784 CSNK2A2; Reactome R-MMU-201711; Reactome R-RNO-201711; Reactome R-CFA-201711; Reactome R-BTA-201711. Derived from a Reactome Complex. Here is Reactomes nested structure for this complex: (2xP67870, 6xP68400, 6xP19784). Reactome uses a nested structure for complexes, which cannot be fully represented in SBML Level 3 Version 1 core
- p-S21,S75,T159-CDCA5 [cytosol]: symbol species_2484804; UniProt Q96FF9 CDCA5; Reactome R-HSA-2484804; Reactome R-MMU-2484804; Reactome R-RNO-2484804; Reactome R-CFA-2484804; Reactome R-BTA-2484804; Reactome R-SSC-2484804; Reactome R-DRE-2484804. Derived from a Reactome EntityWithAccessionedSequence. This is a protein
- PLK1 [cytosol]: symbol species_164603; UniProt P53350 PLK1; Reactome R-HSA-164603; Reactome R-MMU-164603; Reactome R-RNO-164603; Reactome R-CFA-164603; Reactome R-BTA-164603; Reactome R-SSC-164603; Reactome R-DRE-164603. Derived from a Reactome EntityWithAccessionedSequence. This is a protein
- EML4 homotrimer [cytosol]: symbol species_9647745; Reactome R-HSA-9647745; UniProt Q9HC35 EML4; Reactome R-MMU-9647745; Reactome R-RNO-9647745; Reactome R-CFA-9647745; Reactome R-BTA-9647745; Reactome R-SSC-9647745; Reactome R-XTR-9647745. Derived from a Reactome Complex. Here is Reactomes nested structure for this complex: (3xQ9HC35). Reactome uses a nested structure for complexes, which cannot be fully represented in SBML Level 3 Version 1 core
- p-STAG2,RAD21-Ac-Cohesin:PDS5:p-CDCA5:WAPAL:Sister Centromeres:Kinetochores:Microtubules [chromosome, centromeric region]: symbol species_1638796; Reactome R-HSA-1638796; UniProt Q9NTI5 PDS5B; UniProt Q71F23 CENPU; UniProt P49450 CENPA; UniProt A6NHL2 TUBAL3; UniProt Q9BZD4 NUF2; UniProt Q9H853 TUBA4B; UniProt Q9BPU9 B9D2. Derived from a Reactome Complex. Here is Reactomes nested structure for this complex: (Q9NTI5, 2xQ71F23, 2xP49450, 390xA6NHL2, 2xQ9BZD4, 390xQ9H853, 2xQ9BPU9, 2xQ9HBM1, 2xQ8N0S6, 390xQ9NY65, 390xQ3ZCM7, 2xQ15691, 2xQ53HL2, 2xQ13257, 2xP36873, 2xP53350, 2xP55735, 390xQ13885, 2xP49454, 2xP42677, 2xQ9H3R5, 390xP0DPH7, 2xQ562F6, 2xQ92674, 2xP30153, 2xQ7Z460, 2xQ8N2Z9, 390xP0DPH8, 2xP46060, 2xQ96GD4, 2xP52948, 2xQ7L2Z9, 2xO14980, 2xQ9P258, 4xP63167, Q96FF9, 2xQ99661, O60216, 2xO75122, 2xQ9H900, 2xQ96EE3, 4xO43237, 2xQ14008, 2xO43264, 2xQ5FBB7, Q9UQE7, 4xQ14204, 2xQ96BT3, 390xQ71U36, 390xQ6PEY2, 4xQ
- CoA-SH [cytosol]: symbol species_76194; Reactome R-ALL-76194. Derived from a Reactome SimpleEntity. This is a small compound
- HDAC8 [cytosol]: symbol species_2545205; Reactome R-HSA-2545205; UniProt Q9BY41 HDAC8; Reactome R-MMU-2545205; Reactome R-RNO-2545205; Reactome R-CFA-2545205; Reactome R-BTA-2545205; Reactome R-SSC-2545205; Reactome R-DRE-2545205. Derived from a Reactome CandidateSet. A list of entities, one or more of which might perform the given function
- Microtubule-bound kinetochore [cytosol]: symbol species_375303; Reactome R-HSA-375303; UniProt Q71F23 CENPU; UniProt P49450 CENPA; UniProt A6NHL2 TUBAL3; UniProt Q9BZD4 NUF2; UniProt Q9H853 TUBA4B; UniProt Q9BPU9 B9D2; UniProt Q9HBM1 SPC25. Derived from a Reactome Complex. Here is Reactomes nested structure for this complex: (Q71F23, P49450, 195xA6NHL2, Q9BZD4, 195xQ9H853, Q9BPU9, Q9HBM1, Q8N0S6, 195xQ9NY65, 195xQ3ZCM7, Q15691, Q53HL2, Q13257, P36873, P53350, P55735, 195xQ13885, P49454, P42677, Q9H3R5, 195xP0DPH7, Q562F6, Q92674, P30153, Q7Z460, Q8N2Z9, 195xP0DPH8, P46060, Q96GD4, P52948, Q7L2Z9, O14980, Q9P258, 2xP63167, Q99661, O75122, Q9H900, Q96EE3, 2xO43237, Q14008, O43264, Q5FBB7, 2xQ14204, Q96BT3, 195xQ71U36, 195xQ6PEY2, 2xQ9Y6G9, Q9BW27, 195xP68363, P62714, O43684, Q8NFH4, Q9Y6D9, Q6P1K2, 195x58189, Q13362, 195x37565, Q8N
- p-3S,2T-NEK9: p-S206-NEK6/ p-S195-NEK7 [cytosol]: symbol species_2984255; Reactome R-HSA-2984255; UniProt Q8TDX7 NEK7; UniProt Q9HC98 NEK6; UniProt Q8TD19 NEK9; Reactome R-CFA-2984255; Reactome R-BTA-2984255; Reactome R-SSC-2984255; Reactome R-XTR-2984255. Derived from a Reactome Complex. Here is Reactomes nested structure for this complex: (Q8TDX7, Q9HC98, 2xQ8TD19). Reactome uses a nested structure for complexes, which cannot be fully represented in SBML Level 3 Version 1 core
- Kinetochore [cytosol]: symbol species_375305; Reactome R-HSA-375305; UniProt Q7L7X3 TAOK1; UniProt P43034 PAFAH1B1; UniProt Q71F23 CENPU; UniProt P49450 CENPA; UniProt Q9BZD4 NUF2; UniProt Q16537 PPP2R5E; UniProt Q12769 NUP160. Derived from a Reactome Complex. Here is Reactomes nested structure for this complex: (Q7L7X3, P43034, Q71F23, P49450, Q9BZD4, Q16537, Q12769, Q9BPU9, Q96BD8, Q9HBM1, O14777, Q8N0S6, Q8WVK7, 2xQ13409, Q9NSP4, Q15691, P49792, Q53HL2, Q13257, O15392, Q96H22, P36873, P53350, P55735, P57740, Q9H410, O00139, P49454, P42677, Q9H3R5, Q15172, Q562F6, Q9H081, Q92674, Q6IPU0, P30153, Q9BS16, Q7Z460, Q8N2Z9, P46060, Q96GD4, Q96IY1, Q9Y266, O95229, P52948, Q7L2Z9, O14980, Q9P258, 2xP63167, O60566, Q8WUM0, P30622, Q99661, Q9BU64, P67775, 2xQ12834, 2xQ9NQS7, Q96EA4, O75122, Q9H900, Q96EE3, Q14738, 2xO43237,
- Microtubule [cytosol]: symbol species_190599; Reactome R-HSA-190599; UniProt P68366 TUBA4A; UniProt Q9BVA1 TUBB2B; UniProt Q6PEY2 TUBA3E; UniProt Q13885 TUBB2A; UniProt A6NHL2 TUBAL3; UniProt P68363 TUBA1B; UniProt Q9H853 TUBA4B. Derived from a Reactome Complex. Here is Reactomes nested structure for this complex: (13xP68366, 13xQ9BVA1, 13xQ6PEY2, 13xQ13885, 13xA6NHL2, 13xP68363, 13xQ9H853, 13xQ13509, 13xQ9NY65, 13xA6NNZ2, 13xQ3ZCM7, 13xP0DPH7, 13x58189, 13xP04350, 13xP68371, 13xQ9BQE3, 13xQ9H4B7, 13xP0DPH8, 13x37565, 13xQ9BUF5, 13xQ71U36). Reactome uses a nested structure for complexes, which cannot be fully represented in SBML Level 3 Version 1 core
- p-S43,S744-FIRRM [cytosol]: symbol species_9853437; UniProt Q9NSG2 FIRRM; Reactome R-HSA-9853437; Reactome R-MMU-9853437; Reactome R-RNO-9853437; Reactome R-CFA-9853437; Reactome R-BTA-9853437; Reactome R-SSC-9853437; Reactome R-DRE-9853437. Derived from a Reactome EntityWithAccessionedSequence. This is a protein
- FIRRM:p-T210-PLK1 [cytosol]: symbol species_9851951; Reactome R-HSA-9851951; UniProt Q9NSG2 FIRRM; UniProt P53350 PLK1; Reactome R-MMU-9851951; Reactome R-RNO-9851951; Reactome R-CFA-9851951; Reactome R-BTA-9851951; Reactome R-SSC-9851951. Derived from a Reactome Complex. Here is Reactomes nested structure for this complex: (Q9NSG2, P53350). Reactome uses a nested structure for complexes, which cannot be fully represented in SBML Level 3 Version 1 core
- Ac-CoA [cytosol]: symbol species_76183; Reactome R-ALL-76183. Derived from a Reactome SimpleEntity. This is a small compound
- p-RAD21-Ac-Cohesin:PDS5:p-CDCA5:WAPAL:Sister Centromeres:Kinetochores:Microtubules [chromosome, centromeric region]: symbol species_2500242; Reactome R-HSA-2500242; UniProt Q9NTI5 PDS5B; UniProt Q71F23 CENPU; UniProt P49450 CENPA; UniProt A6NHL2 TUBAL3; UniProt Q9BZD4 NUF2; UniProt Q9H853 TUBA4B; UniProt Q9BPU9 B9D2. Derived from a Reactome Complex. Here is Reactomes nested structure for this complex: (Q9NTI5, 2xQ71F23, 2xP49450, 390xA6NHL2, 2xQ9BZD4, 390xQ9H853, 2xQ9BPU9, 2xQ9HBM1, 2xQ8N0S6, 390xQ9NY65, 390xQ3ZCM7, 2xQ15691, 2xQ53HL2, 2xQ13257, 2xP36873, 2xP53350, 2xP55735, 390xQ13885, 2xP49454, 2xP42677, 2xQ9H3R5, 390xP0DPH7, 2xQ562F6, 2xQ92674, 2xP30153, 2xQ7Z460, 2xQ8N2Z9, 390xP0DPH8, 2xP46060, 2xQ96GD4, 2xP52948, 2xQ7L2Z9, 2xO14980, 2xQ9P258, 4xP63167, Q96FF9, 2xQ99661, O60216, 2xO75122, 2xQ9H900, 2xQ96EE3, 4xO43237, 2xQ14008, 2xO43264, 2xQ5FBB7, Q9UQE7, 4xQ14204, 2xQ96BT3, 390xQ71U36, 390xQ6PEY2, 4xQ
- Condensed prometaphase chromosomes [cytosol]: symbol species_2520884; Reactome R-ALL-2520884. Derived from a Reactome OtherEntity. Entities that we are unable or unwilling to describe in chemical detail and cannot be put in any other class. Can be used to represent complex structures in the cell that take part in a reaction but which we cannot or do not want to define molecularly, e.g. cell membrane, Holliday structure
- p-S274,S326-NUDC [cytosol]: symbol species_156702; UniProt Q9Y266 NUDC; Reactome R-HSA-156702; Reactome R-MMU-156702; Reactome R-RNO-156702; Reactome R-CFA-156702; Reactome R-BTA-156702; Reactome R-SSC-156702; Reactome R-DRE-156702. Derived from a Reactome EntityWithAccessionedSequence. This is a protein
- p-Ac-Cohesin:PDS5:WAPAL [cytosol]: symbol species_2484812; Reactome R-HSA-2484812; UniProt Q9NTI5 PDS5B; UniProt Q8N3U4 STAG2; UniProt O60216 RAD21; UniProt Q7Z5K2 WAPL; UniProt Q29RF7 PDS5A; UniProt Q9UQE7 SMC3; UniProt Q14683 SMC1A. Derived from a Reactome Complex. Here is Reactomes nested structure for this complex: (Q9NTI5, Q8N3U4, O60216, Q7Z5K2, Q29RF7, Q9UQE7, Q14683, Q8WVM7). Reactome uses a nested structure for complexes, which cannot be fully represented in SBML Level 3 Version 1 core
- CK2 Phosphorylated Condensin I [cytosol]: symbol species_2529014; Reactome R-HSA-2529014; UniProt O95347 SMC2; UniProt Q9BPX3 NCAPG; UniProt Q15021 NCAPD2; UniProt Q9NTJ3 SMC4; UniProt Q15003 NCAPH; Reactome R-MMU-2529014; Reactome R-RNO-2529014. Derived from a Reactome Complex. Here is Reactomes nested structure for this complex: (O95347, Q9BPX3, Q15021, Q9NTJ3, Q15003). Reactome uses a nested structure for complexes, which cannot be fully represented in SBML Level 3 Version 1 core
- Ac-Cohesin:PDS5:p-CDCA5:WAPAL:Sister Centromeres:Kinetochores:Microtubules [chromosome, centromeric region]: symbol species_2468282; Reactome R-HSA-2468282; UniProt Q9NTI5 PDS5B; UniProt Q71F23 CENPU; UniProt P49450 CENPA; UniProt A6NHL2 TUBAL3; UniProt Q9BZD4 NUF2; UniProt Q9H853 TUBA4B; UniProt Q9BPU9 B9D2. Derived from a Reactome Complex. Here is Reactomes nested structure for this complex: (Q9NTI5, 2xQ71F23, 2xP49450, 390xA6NHL2, 2xQ9BZD4, 390xQ9H853, 2xQ9BPU9, 2xQ9HBM1, 2xQ8N0S6, 390xQ9NY65, 390xQ3ZCM7, 2xQ15691, 2xQ53HL2, 2xQ13257, 2xP36873, 2xP53350, 2xP55735, 390xQ13885, 2xP49454, 2xP42677, 2xQ9H3R5, 390xP0DPH7, 2xQ562F6, 2xQ92674, 2xP30153, 2xQ7Z460, 2xQ8N2Z9, 390xP0DPH8, 2xP46060, 2xQ96GD4, 2xP52948, 2xQ7L2Z9, 2xO14980, 2xQ9P258, 4xP63167, Q96FF9, 2xQ99661, O60216, 2xO75122, 2xQ9H900, 2xQ96EE3, 4xO43237, 2xQ14008, 2xO43264, 2xQ5FBB7, Q9UQE7, 4xQ14204, 2xQ96BT3, 390xQ71U36, 390xQ6PEY2, 4xQ
- Sister Chromatid [chromosome]: symbol species_1638790; Reactome R-ALL-1638790. Derived from a Reactome OtherEntity. Entities that we are unable or unwilling to describe in chemical detail and cannot be put in any other class. Can be used to represent complex structures in the cell that take part in a reaction but which we cannot or do not want to define molecularly, e.g. cell membrane, Holliday structure
- FIRRM [cytosol]: symbol species_9851948; UniProt Q9NSG2 FIRRM; Reactome R-HSA-9851948; Reactome R-MMU-9851948; Reactome R-RNO-9851948; Reactome R-CFA-9851948; Reactome R-BTA-9851948; Reactome R-SSC-9851948; Reactome R-DRE-9851948. Derived from a Reactome EntityWithAccessionedSequence. This is a protein
- Sister Chromosomal Arms:Ac-Cohesin:PDS5:p-CDCA5:WAPAL [chromosome]: symbol species_2468274; Reactome R-HSA-2468274; UniProt Q9NTI5 PDS5B; UniProt Q96FF9 CDCA5; UniProt Q8N3U4 STAG2; UniProt Q7Z5K2 WAPL; UniProt O60216 RAD21; UniProt Q29RF7 PDS5A; UniProt Q9UQE7 SMC3. Derived from a Reactome Complex. Here is Reactomes nested structure for this complex: (Q9NTI5, Q96FF9, Q8N3U4, Q7Z5K2, O60216, Q29RF7, Q9UQE7, Q14683, Q8WVM7). Reactome uses a nested structure for complexes, which cannot be fully represented in SBML Level 3 Version 1 core
- CDK1 Phosphorylated Condensin I [cytosol]: symbol species_2520845; Reactome R-HSA-2520845; UniProt O95347 SMC2; UniProt Q9BPX3 NCAPG; UniProt Q15021 NCAPD2; UniProt Q9NTJ3 SMC4; UniProt Q15003 NCAPH. Derived from a Reactome Complex. Here is Reactomes nested structure for this complex: (O95347, Q9BPX3, Q15021, Q9NTJ3, Q15003). Reactome uses a nested structure for complexes, which cannot be fully represented in SBML Level 3 Version 1 core
- Sister Chromosomal Arms:Ac-Cohesin:PDS5:CDCA5:WAPAL [chromosome]: symbol species_1638802; Reactome R-HSA-1638802; UniProt Q9NTI5 PDS5B; UniProt Q96FF9 CDCA5; UniProt Q8N3U4 STAG2; UniProt Q7Z5K2 WAPL; UniProt O60216 RAD21; UniProt Q29RF7 PDS5A; UniProt Q9UQE7 SMC3. Derived from a Reactome Complex. Here is Reactomes nested structure for this complex: (Q9NTI5, Q96FF9, Q8N3U4, Q7Z5K2, O60216, Q29RF7, Q9UQE7, Q14683, Q8WVM7). Reactome uses a nested structure for complexes, which cannot be fully represented in SBML Level 3 Version 1 core
- PPP1CC [cytosol]: symbol species_163443; UniProt P36873 PPP1CC; Reactome R-HSA-163443; Reactome R-MMU-9932087; Reactome R-RNO-163443; Reactome R-CFA-163443; Reactome R-BTA-163443; Reactome R-SSC-163443; Reactome R-DRE-163443. Derived from a Reactome EntityWithAccessionedSequence. This is a protein
- H2O [cytosol]: symbol species_29356; Reactome R-ALL-29356. Derived from a Reactome SimpleEntity. This is a small compound
- p-Cohesin:PDS5:WAPAL [cytosol]: symbol species_2545249; Reactome R-HSA-2545249; UniProt Q9NTI5 PDS5B; UniProt Q8N3U4 STAG2; UniProt O60216 RAD21; UniProt Q7Z5K2 WAPL; UniProt Q29RF7 PDS5A; UniProt Q9UQE7 SMC3; UniProt Q14683 SMC1A. Derived from a Reactome Complex. Here is Reactomes nested structure for this complex: (Q9NTI5, Q8N3U4, O60216, Q7Z5K2, Q29RF7, Q9UQE7, Q14683, Q8WVM7). Reactome uses a nested structure for complexes, which cannot be fully represented in SBML Level 3 Version 1 core
- p-S,T-EML4 homotrimer [cytosol]: symbol species_9648091; Reactome R-HSA-9648091; UniProt Q9HC35 EML4; Reactome R-MMU-9648091; Reactome R-RNO-9648091; Reactome R-CFA-9648091; Reactome R-BTA-9648091; Reactome R-SSC-9648091; Reactome R-XTR-9648091. Derived from a Reactome Complex. Here is Reactomes nested structure for this complex: (3xQ9HC35). Reactome uses a nested structure for complexes, which cannot be fully represented in SBML Level 3 Version 1 core
- ADP [cytosol]: symbol species_29370; Reactome R-ALL-29370. Derived from a Reactome SimpleEntity. This is a small compound
- Pi [cytosol]: symbol species_29372; Reactome R-ALL-29372. Derived from a Reactome SimpleEntity. This is a small compound
- Unknown Phosphatase [cytosol]: symbol species_2529006; Reactome R-ALL-2529006. Derived from a Reactome OtherEntity. Entities that we are unable or unwilling to describe in chemical detail and cannot be put in any other class. Can be used to represent complex structures in the cell that take part in a reaction but which we cannot or do not want to define molecularly, e.g. cell membrane, Holliday structure
- Sister Chromosomal Arms:p-STAG2,RAD21-Ac-Cohesin:PDS5:p-CDCA5:WAPAL [chromosome]: symbol species_1638805; Reactome R-HSA-1638805; UniProt Q9NTI5 PDS5B; UniProt Q8N3U4 STAG2; UniProt Q96FF9 CDCA5; UniProt Q7Z5K2 WAPL; UniProt O60216 RAD21; UniProt Q29RF7 PDS5A; UniProt Q9UQE7 SMC3. Derived from a Reactome Complex. Here is Reactomes nested structure for this complex: (Q9NTI5, Q8N3U4, Q96FF9, Q7Z5K2, O60216, Q29RF7, Q9UQE7, Q14683, Q8WVM7). Reactome uses a nested structure for complexes, which cannot be fully represented in SBML Level 3 Version 1 core